MNXR170338: (+)-kolavenyl-diphosphate diphosphohydrolase

Reaction: diphosphate (MNXM11) + (+)-kolavelool (MNXM745489) = (+)-kolavenyl diphosphate (MNXM745488) + H2O (WATER)
Mass and charge balanced.
Compounds:
- diphosphate (MNXM11; chebi:33019), HO7P2, charge -3, SMILES [H]OP(=O)([O-])OP(=O)([O-])[O-]
- (+)-kolavelool (MNXM745489; chebi:138313), C20H34O, charge 0, SMILES C=CC(C)(O)CC[C@]1(C)[C@@H](C)CC[C@]2(C)C(C)=CCC[C@@H]12
- (+)-kolavenyl diphosphate (MNXM745488; chebi:138311), C20H33O7P2, charge -3, SMILES CC1=CCC[C@H]2[C@](C)(CC/C(C)=C/COP(=O)([O-])OP(=O)([O-])[O-])[C@@H](C)CC[C@]12C
- H2O (WATER; mnx:WATER), H2O, charge 0, SMILES [H]O[H]
EC numbers: 3.1.7.12 ((+)-kolavelool synthase)

The same reaction in each source database:
- KEGG R11787 ((+)-kolavenyl-diphosphate diphosphohydrolase): (+)-Kolavenyl diphosphate + H2O <=> (+)-Kolavelool + Diphosphate
- MetaCyc RXN-18973: (+)-kolavenyl diphosphate + H2O => (+)-kolavelool + diphosphate
- Rhea 54672: (+)-kolavenyl diphosphate + H2O = (+)-kolavelool + diphosphate
- ModelSEED rxn40514: H2O + (+)-kolavenyl diphosphate = PPi + H+ + CPD-20431
